MNXR154198: 2-aceto-2-hydroxybutanoate synthase

Reaction: 2-(alpha-Hydroxyethyl)thiamine diphosphate (MNXM1091700) + 2-oxobutanoate (MNXM159) = thiamine diphosphate (MNXM256) + (S)-2-ethyl-2-hydroxy-3-oxobutanoate (MNXM726902)
Not balanced or not checked.
Compounds:
- 2-(alpha-Hydroxyethyl)thiamine diphosphate (MNXM1091700; biggM:2hetdp)
- 2-oxobutanoate (MNXM159; chebi:16763), C4H5O3, charge -1, SMILES CCC(=O)C(=O)[O-]
- thiamine diphosphate (MNXM256; chebi:58937), C12H16N4O7P2S, charge -2, SMILES CC1=NC(N)=C(C[N+]2=CSC(CCOP(=O)([O-])OP(=O)([O-])[O-])=C2C)C=N1
- (S)-2-ethyl-2-hydroxy-3-oxobutanoate (MNXM726902; chebi:49256), C6H9O4, charge -1, SMILES CC[C@](O)(C(C)=O)C(=O)[O-]

The same reaction in each source database:
- BiGG ACHBS2 (2-aceto-2-hydroxybutanoate synthase): (S)-2-Aceto-2-hydroxybutanoate + H+ + Thiamine diphosphate = 2-Oxobutanoate + 2-(alpha-Hydroxyethyl)thiamine diphosphate
